# CSL-Notch-Mastermind transcriptional activation complex
Organism: Drosophila melanogaster
Complex Portal accession: CPX-2337
Also called: CSL-NICD-MAM complex

Transcriptional activation complex. Assembles in the nucleus following engagement of a Notch receptor ligand which results in the release of the intracellular portion of Notch (ICN, NICD or Notch-Intra) from the membrane allowing this to translocate to the nucleus. The complex binds to the promoter of genes containing a conserved pair of CSL binding sites in a psuedo-symmetrical head-to-head orientation that are separated by 15-19 base pairs - a Su(H)-paired site or sequence paired site (SPS).

Gene Ontology: DNA-binding transcription activator activity, RNA polymerase II-specific (GO:0001228); positive regulation of transcription, DNA-templated (GO:0045893); Notch signaling pathway (GO:0007219); sequence-specific DNA binding (GO:0043565); CSL-Notch-Mastermind transcription factor complex (GO:1990433); nucleus (GO:0005634)

Components:
- N (Neurogenic locus Notch protein, UniProt P07207)
- mam (Neurogenic protein mastermind, UniProt P21519)
- Su(H) (Suppressor of hairless protein, UniProt P28159)

Evidence: biological system reconstruction evidence based on inference from background scientific knowledge used in manual assertion (ECO:0005547)
References: PMID 21737682, PMID 17535912